Relations of Homo sapiens IGSF11 in Comparative Toxicogenomics Database, through Pathway Commons
Gene-to-gene relations here were derived automatically, often by joining two papers through a shared chemical. They need not mean that one gene acts on the other.

IGSF11 has its expression controlled by ESR2 [PMID 20404318]; NOG [PMID 27188386].
IGSF11 is affected by 17beta-estradiol [PMID 20404318]; 5-aza-2'-deoxycytidine [PMID 23300844]; Arsenic [PMID 25304211]; CGP 52608 [PMID 28238834]; FR900359 [PMID 37730182]; Licochalcone B [PMID 33647349]; S-(1,2-dichlorovinyl)-L-cysteine [PMID 35811015]; aflatoxin B1 [PMID 27153756, 28458013]; all-trans-retinoic acid [PMID 23724009]; benzo[a]pyrene [PMID 27901495]; benzo[e]pyrene [PMID 30157460]; bisphenol A [PMID 31601247]; butanal [PMID 26079696]; cisplatin [PMID 23300844]; cyclosporin A [PMID 20106945]; dorsomorphin [PMID 27188386]; entinostat [PMID 26272509, 27188386]; fulvestrant [PMID 31601247]; lead(0) [PMID 28903495]; lipopolysaccharide [PMID 35811015]; methapyrilene [PMID 30157460]; methylmercury chloride [PMID 28001369]; nickel atom [PMID 25583101]; perfluorooctane-1-sulfonic acid [PMID 25812627]; perfluorooctanoic acid [PMID 25812627].
IGSF11 is affected by phenylmercury acetate [PMID 26272509, 27188386]; silicon dioxide [PMID 25895662]; sunitinib [PMID 31533062]; trichostatin A [PMID 24935251]; valproic acid [PMID 23179753, 25979313, 26272509, 27188386, 28001369, 29154799].
IGSF11 is in a complex with RORA.